Complex: BIM-BCL2xL complex
Organism: Mus musculus
Source: CORUM 5.0

Subunits:
Bcl2l1
Bcl2l11